Ortholog: serine/threonine-protein kinase LATS1/2
KEGG ortholog K08791
Symbol: LATS1_2, Wts
EC: 2.7.11.1

[Pathways]
- Apoptosis - fly (map04214)
- Hippo signaling pathway (map04390)
- Hippo signaling pathway - fly (map04391)
- Hippo signaling pathway - multiple species (map04392)
- Cadherin signaling (map04519)

[Functional classification]
- KEGG Orthology (KO) > Brite Hierarchies > Protein families: metabolism > Protein kinases
- Enzymes > 2. Transferases > 2.7  Transferring phosphorus-containing groups > 2.7.11  Protein-serine/threonine kinases > 2.7.11.1  non-specific serine/threonine protein kinase
- Protein kinases > Serine/threonine kinases: AGC group > NDR family

[Genes in model organisms]
- Homo sapiens (human): LATS2, LATS1
- Mus musculus (house mouse): Lats1, Lats2
- Drosophila melanogaster (fruit fly): wts
- Caenorhabditis elegans (nematode): wts-1
- Rattus norvegicus (rat): Lats2, Lats1
- Danio rerio (zebrafish): lats1, lats2

[References]
- Avruch J et al. Protein kinases of the Hippo pathway: Regulation and substrates. Semin Cell Dev Biol 23:770-84 (2012) doi:10.1016/j.semcdb.2012.07.002
- Nishiyama Y et al. A human homolog of Drosophila warts tumor suppressor, h-warts, localized to mitotic apparatus and specifically phosphorylated during mitosis. FEBS Lett 459:159-65 (1999) doi:10.1016/S0014-5793(99)01224-7
